Organism: Borreliella burgdorferi (strain ATCC 35210 / DSM 4680 / CIP 102532 / B31) (Borrelia burgdorferi)

Sub-pathway: CTP from cytidine
Step 1 of 3: Uridine kinase, gene udk (BB_0015), UniProt Q59190, EC 2.7.1.48
  uridine + ATP = UMP + ADP + H(+) [RHEA:16825]
  cytidine + ATP = CMP + ADP + H(+) [RHEA:24674]
  Location: Cytoplasm

Pathway: CTP biosynthesis via salvage pathway (pyrimidine metabolism) in Borreliella burgdorferi (strain ATCC 35210 / DSM 4680 / CIP 102532 / B31) (Borrelia burgdorferi).
